Odad3 (MGI:MGI:1924859)
Organism: Mus musculus
Type: Gene Ontology causal activity model

Annotated activities:
- Odad3 acts causally upstream of or within determination of heart left/right asymmetry [mutant phenotype: PMID 25192045]
- Odad3 acts causally upstream of or within heart development [mutant phenotype: PMID 25807483]
- Odad3 acts causally upstream of or within multicellular organism growth [mutant phenotype: PMID 31383820]
- Odad3 acts causally upstream of or within determination of left/right symmetry [mutant phenotype: PMID 25807483]
- Odad3 acts causally upstream of or within flagellated sperm motility [mutant phenotype: PMID 31383820]
- Odad3 acts causally upstream of or within cerebrospinal fluid circulation [mutant phenotype: PMID 31383820]
- Odad3 acts causally upstream of or within epithelial cilium movement involved in determination of left/right asymmetry [mutant phenotype: PMID 31383820]
- Odad3 acts causally upstream of or within spermatogenesis (occurs in seminiferous tubule) [mutant phenotype: PMID 31383820]
- Odad3 has no recorded molecular function [no data found: GO_REF:0000015]